SynGO synapse annotation of Fyn
Organism: Rattus norvegicus
Type: Gene Ontology causal activity model
Rationale: Fig. 2B, shows the enrichment of FYN in the PSD fraction Literal: "(B) Adult rat brain was fractionated to isolate the SPM and PSD. Samples from each fraction (10 μg of protein per lane) were immunoblotted with STEP61, PSD-95, Fyn, β-actin, and synaptophysin antibodies.". Experimental description: Rat brains were used for the biochemical fractionation Literal form M&M: "Subcellular Fractionation of Rodent Brain Tissues and Cultured Neurons. The fractionation experiment was performed following standard methods (53). Brain tissues dissected out from adult female rats,..."
Gene products: Fyn

Annotated activities:
1. activity of Fyn [PMID 27457929]
   occurs in: postsynaptic density, intracellular component (part of glutamatergic synapse (part of brain)) [PMID 27457929]